Type: synthetic organic, approved drug

Targets:
1. NET [SLC6A2] (inhibitor, inhibition; pIC50 9.1; human; PMID 23347683)
2. SERT [SLC6A4] (inhibitor, inhibition; pIC50 7.3; human; PMID 23347683)

Ligand: milnacipran